# hsa-miR-892c-5p

Organism: Homo sapiens
Source: miRTarBase
Content: experimentally tested microRNA to target interactions; genes are those of the organism named

Weak evidence from HITS-CLIP, PMID 19536157 (4):
KCNN1 PPIP5K2 TGFBRAP1 ZNF799

Weak evidence from HITS-CLIP, PMID 23313552 (3):
- SMNDC1 (survival motor neuron domain containing 1)
- DCAF16 (DDB1 and CUL4 associated factor 16)
- BRWD1 (bromodomain and WD repeat domain containing 1)

Weak evidence from HITS-CLIP, PMID 23824327 (8):
- B3GALT5 (beta-1,3-galactosyltransferase 5)
- DDR2 (discoidin domain receptor tyrosine kinase 2)
- HAUS5 (HAUS augmin like complex subunit 5)
- LILRA2 (leukocyte immunoglobulin like receptor A2)
- PLSCR1 (phospholipid scramblase 1)
- TYW3 (tRNA-yW synthesizing protein 3 homolog)
- WDR13 (WD repeat domain 13)
- ZC3HAV1L (ZC3HAV1 like)

Weak evidence from HITS-CLIP, PMID 27418678 (2):
- MX2 (MX dynamin like GTPase 2)
- WDFY3 (WD repeat and FYVE domain containing 3)

Weak evidence from PAR-CLIP, PMID 20371350 (13):
NPTX1, TMC5, IRAK1BP1, ZBTB33, ZNF736, UBXN2B, CNGA4, LY6K, ZNF189, VAV3, GNG5, PRNP, LHX6

Weak evidence from PAR-CLIP, PMID 21572407 (11):
CCDC6 PAFAH1B2 BAZ2B ZBTB18 SLC2A3 LCLAT1 KLF13 UTP14C TMA16 SCAMP2 SERTM1

Weak evidence from PAR-CLIP, PMID 22012620 (8):
- AAK1 (AP2 associated kinase 1)
- CCT6A (chaperonin containing TCP1 subunit 6A)
- MRPS10 (mitochondrial ribosomal protein S10)
- PCSK1 (proprotein convertase subtilisin/kexin type 1)
- SEMA3D (semaphorin 3D)
- SHISA6 (shisa family member 6)
- SLC16A1 (solute carrier family 16 member 1)
- SMARCAD1 (SNF2 related chromatin remodeling ATPase with DExD box 1)

Weak evidence from PAR-CLIP, PMID 22100165 (2):
- ARL5B (ARF like GTPase 5B)
- RFX3 (regulatory factor X3)

Weak evidence from PAR-CLIP, PMID 23446348 (10):
- AGO2 (argonaute RISC catalytic component 2)
- BTBD19 (BTB domain containing 19)
- DYNLT1 (dynein light chain Tctex-type 1)
- EN2 (engrailed homeobox 2)
- EPS8 (EGFR pathway substrate 8, signaling adaptor)
- FGF2 (fibroblast growth factor 2)
- KCNN3 (potassium calcium-activated channel subfamily N member 3)
- RPL23A (ribosomal protein L23a)
- SLC38A1 (solute carrier family 38 member 1)
- SOD2 (superoxide dismutase 2)

Weak evidence from PAR-CLIP, PMID 23592263 (23):
CDC25B, CIAO2A, CNBP, EIF5AL1, FTSJ3, NUFIP2, OLIG3, PEDS1, PEDS1-UBE2V1, PKHD1, QRSL1, RAB5C, RNF185, RNLS, SEC24A, SGPL1, SLC16A7, SLC20A1, STMN1, TAOK1, UBE2V1, XRCC6, ZXDB

Weak evidence from PAR-CLIP, PMID 23708386 (1):
DMAC2L

Weak evidence from PAR-CLIP, PMID 26701625 (5):
HMGA2, TOB2, TRIM24, IARS1, CDKN1A

Weak evidence from PAR-CLIP, PMID 27292025 (6):
- PRAMEF15 (PRAME family member 15)
- PRAMEF26 (PRAME family member 26)
- PRAMEF4 (PRAME family member 4)
- PRAMEF11 (PRAME family member 11)
- GPR63 (G protein-coupled receptor 63)
- PRAMEF9 (PRAME family member 9)
